RAP2B (Homo sapiens): relations recorded in Comparative Toxicogenomics Database
This database curates links between chemicals and genes. Its gene-to-gene pairs are inferred by rule, often only because both genes are linked to the same chemical, so the cited papers may not show a direct effect.

RAP2B has its expression controlled by NOG [PMID 27188386].
RAP2B has its state changed by AQP7 [PMID 11972053, 32406909]; AQP9 [PMID 11972053, 19341753, 32406909]; AS3MT [PMID 28537708, 32406909]; CTSL [PMID 23968587, 32406909]; GSTO1 [PMID 16930657, 32406909]; PNP [PMID 12928150, 19248796, 32406909]; SLCO1B1 [PMID 16479312, 32406909].
RAP2B is affected by (S)-colchicine [PMID 24211769]; 2,3,7,8-tetrachlorodibenzodioxine [PMID 19770486, 21632981]; 4,4'-sulfonyldiphenol [PMID 31945527]; FR900359 [PMID 37730182]; Lactic Acid [PMID 30851411]; adenine [PMID 24211769]; aflatoxin B1 [PMID 19770486, 20106945, 21641981, 22100608, 27153756]; all-trans-retinoic acid [PMID 21934132, 33167477]; alpha phellandrene [PMID 25075043]; arsenite(3-) [PMID 32406909]; benzo[a]pyrene [PMID 19770486, 20064835, 20106945, 21632981, 26238291, 32234424]; benzo[a]pyrene diol epoxide I [PMID 26238291]; bisphenol A [PMID 20678512, 25181051, 31629898, 34186270]; cisplatin [PMID 24211769, 27392435]; copper(II) sulfate [PMID 19549813]; diazinon [PMID 22964155]; dorsomorphin [PMID 27188386]; ethyl methanesulfonate [PMID 23649840, 24211769]; formaldehyde [PMID 23649840]; hydroxyurea [PMID 24211769]; methotrexate [PMID 24449571]; methyl methanesulfonate [PMID 23649840, 24211769]; mevalonolactone [PMID 8424780]; mitomycin C [PMID 24211769]; ochratoxin A [PMID 22124623].
RAP2B is affected by paracetamol [PMID 17562736, 21420995, 25458485, 33387578]; perfluorooctanoic acid [PMID 26879310]; phenol red [PMID 31629898]; phenylmercury acetate [PMID 26272509, 27188386]; sunitinib [PMID 31533062]; titanium dioxide [PMID 34973136]; urethane [PMID 28818685]; valproic acid [PMID 28001369, 29154799].
RAP2B is in a complex with G3BP1.